MNXR149349: ATP:deoxynucleoside 5'-phosphotransferase

Reaction: ATP + Deoxynucleoside = ADP + a 2'-deoxyribonucleoside 5'-phosphate
Not balanced or not checked.
EC numbers: 2.7.1.145 (deoxynucleoside kinase)

The same reaction in each source database:
- ModelSEED rxn04044 (ATP:deoxynucleoside 5'-phosphotransferase; R05806): ATP + Deoxynucleoside = ADP + H+ + Deoxynucleoside 5'-phosphate
